perfluorohexanesulfonic acid
Danio rerio, Comparative Toxicogenomics Database, MeSH C471071

Perfluorohexanesulfonic acid results in decreased expression of mRNA:
- ap1s1 (PMID 30669116)

Perfluorohexanesulfonic acid results in increased expression of mRNA:
- bdnf (PMID 30669116)

Interactions in context:
- [monoethyl phthalate co-treated with monobutyl phthalate co-treated with mono-benzyl phthalate co-treated with mono-(2-ethylhexyl)phthalate co-treated with monoisononylphthalate co-treated with Triclosan co-treated with perfluorohexanesulfonic acid co-treated with perfluorooctanoic acid co-treated with perfluorooctane sulfonic acid] results in increased expression of FABP4A mRNA (PMID 31470313)

Effects on cell and tissue processes:
- [monoethyl phthalate co-treated with monobutyl phthalate co-treated with mono-benzyl phthalate co-treated with mono-(2-ethylhexyl)phthalate co-treated with monoisononylphthalate co-treated with Triclosan co-treated with perfluorohexanesulfonic acid co-treated with perfluorooctanoic acid co-treated with perfluorooctane sulfonic acid] results in increased fat cell proliferation, in Embryo, Nonmammalian, Intra-Abdominal Fat (PMID 31470313)
- perfluorohexanesulfonic acid results in decreased larval development, in Embryo, Nonmammalian, Yolk Sac (PMID 30669116)
- perfluorohexanesulfonic acid affects larval locomotory behavior, in Embryo, Nonmammalian (PMID 39046251)
- [perfluorohexanesulfonic acid affects larval locomotory behavior] which results in increased positive regulation of locomotion involved in locomotory behavior, in Embryo, Nonmammalian (PMID 39046251)
- perfluorohexanesulfonic acid results in decreased larval locomotory behavior, in Embryo, Nonmammalian (PMID 30669116)
- [monoethyl phthalate co-treated with monobutyl phthalate co-treated with mono-benzyl phthalate co-treated with mono-(2-ethylhexyl)phthalate co-treated with monoisononylphthalate co-treated with Triclosan co-treated with perfluorohexanesulfonic acid co-treated with perfluorooctanoic acid co-treated with perfluorooctane sulfonic acid] results in decreased metabolic process, in Embryo, Nonmammalian (PMID 31470313)
